MNXR194385: reaction in the MetaNetX namespace

Reaction: NADH + S-(acetaldehyde)-L-cysteine + H(+) + NH4(+) = S-(2-aminoethyl)-L-cysteine + NAD(+) + H2O
Mass and charge balanced.
Compounds:
- NADH (MNXM10; chebi:57945), C21H27N7O14P2, charge -2, SMILES NC(=O)C1=CN([C@@H]2O[C@H](COP(=O)([O-])OP(=O)([O-])OC[C@H]3O[C@@H](N4C=NC5=C4N=CN=C5N)[C@H](O)[C@@H]3O)[C@@H](O)[C@H]2O)C=CC1
- S-(acetaldehyde)-L-cysteine (MNXM1119444; chebi:156378), C5H9NO3S, charge 0, SMILES [NH3+][C@@H](CSCC=O)C(=O)[O-]
- H(+) (MNXM1; mnx:PROTON), H, charge 1, SMILES [H+]
- NH4(+) (MNXM729302; chebi:28938), H4N, charge 1, SMILES [H][N+]([H])([H])[H]
- S-(2-aminoethyl)-L-cysteine (MNXM737743; chebi:156132), C5H13N2O2S, charge 1, SMILES [NH3+]CCSC[C@H]([NH3+])C(=O)[O-]
- NAD(+) (MNXM8; chebi:57540), C21H26N7O14P2, charge -1, SMILES NC(=O)C1=CC=C[N+]([C@@H]2O[C@H](COP(=O)([O-])OP(=O)([O-])OC[C@H]3O[C@@H](N4C=NC5=C4N=CN=C5N)[C@H](O)[C@@H]3O)[C@@H](O)[C@H]2O)=C1
- H2O (WATER; mnx:WATER), H2O, charge 0, SMILES [H]O[H]

The same reaction in each source database:
- Rhea 65196: S-(2-aminoethyl)-L-cysteine + NAD(+) + H2O = S-(acetaldehyde)-L-cysteine + NH4(+) + NADH + H(+)
